IER5: pathway-derived functional interactions
Reactome functional interaction network. Organism: Homo sapiens.

- IER5 is acted on by [expression control] CCNT2, TAF1.